2-hydroxychrysophanol (Homo sapiens): relations recorded in Comparative Toxicogenomics Database

2-hydroxychrysophanol is produced from chrysophanol.